Organism: Oryza sativa subsp. indica (Rice)

Sub-pathway: L-methionine from S-methyl-5-thio-alpha-D-ribose 1-phosphate
Step 1 of 6: Methylthioribose-1-phosphate isomerase, gene OsI_35550, UniProt A2ZCP0, EC 5.3.1.23
  5-(methylsulfanyl)-alpha-D-ribose 1-phosphate = 5-(methylsulfanyl)-D-ribulose 1-phosphate [RHEA:19989]
  Location: Cytoplasm. Nucleus
  Evidence for the pathway: by sequence model
Step 2 of 6: Probable bifunctional methylthioribulose-1-phosphate dehydratase/enolase-phosphatase E1, gene OsI_36120, UniProt B8BKI7, EC 4.2.1.109, 3.1.3.77
  5-(methylsulfanyl)-D-ribulose 1-phosphate = 5-methylsulfanyl-2,3-dioxopentyl phosphate + H2O [RHEA:15549]
  5-methylsulfanyl-2,3-dioxopentyl phosphate + H2O = 1,2-dihydroxy-5-(methylsulfanyl)pent-1-en-3-one + phosphate [RHEA:21700]
  Cofactors: Zn(2+), Mg(2+)
  Evidence for the pathway: by sequence model
Step 3 of 6: Probable bifunctional methylthioribulose-1-phosphate dehydratase/enolase-phosphatase E1, gene OsI_36120, UniProt B8BKI7, EC 4.2.1.109, 3.1.3.77
  5-(methylsulfanyl)-D-ribulose 1-phosphate = 5-methylsulfanyl-2,3-dioxopentyl phosphate + H2O [RHEA:15549]
  5-methylsulfanyl-2,3-dioxopentyl phosphate + H2O = 1,2-dihydroxy-5-(methylsulfanyl)pent-1-en-3-one + phosphate [RHEA:21700]
  Cofactors: Zn(2+), Mg(2+)
  Evidence for the pathway: by sequence model
Step 4 of 6: Probable bifunctional methylthioribulose-1-phosphate dehydratase/enolase-phosphatase E1, gene OsI_36120, UniProt B8BKI7, EC 4.2.1.109, 3.1.3.77
  5-(methylsulfanyl)-D-ribulose 1-phosphate = 5-methylsulfanyl-2,3-dioxopentyl phosphate + H2O [RHEA:15549]
  5-methylsulfanyl-2,3-dioxopentyl phosphate + H2O = 1,2-dihydroxy-5-(methylsulfanyl)pent-1-en-3-one + phosphate [RHEA:21700]
  Cofactors: Zn(2+), Mg(2+)
  Evidence for the pathway: by sequence model
Step 5 of 6: Acireductone dioxygenase 1, gene ARD1, UniProt A2Z7C4, EC 1.13.11.54, 1.13.11.53
  1,2-dihydroxy-5-(methylsulfanyl)pent-1-en-3-one + O2 = 4-methylsulfanyl-2-oxobutanoate + formate + 2 H(+) [RHEA:24504] PMID:16297065
  1,2-dihydroxy-5-(methylsulfanyl)pent-1-en-3-one + O2 = 3-(methylsulfanyl)propanoate + CO + formate + 2 H(+) [RHEA:14161]
  Cofactors: Fe(2+), Ni(2+)
  Location: Cytoplasm. Nucleus
  Function: Catalyzes 2 different reactions between oxygen and the acireductone 1,2-dihydroxy-3-keto-5-methylthiopentene (DHK-MTPene) depending upon the metal bound in the active site (By similarity). Fe-containing acireductone dioxygenase (Fe-ARD) produces formate and 2-keto-4-methylthiobutyrate (KMTB), the alpha-ketoacid precursor of methionine in the methionine recycle pathway (PubMed:16297065). Ni-containing acireductone dioxygenase (Ni-ARD) produces methylthiopropionate, carbon monoxide and formate, and does not lie on the methionine recycle pathway (By similarity).
  Evidence for the pathway: by sequence model
Step 5 of 6: Acireductone dioxygenase 2, gene ARD2, UniProt A2XCT8, EC 1.13.11.54, 1.13.11.53
  1,2-dihydroxy-5-(methylsulfanyl)pent-1-en-3-one + O2 = 4-methylsulfanyl-2-oxobutanoate + formate + 2 H(+) [RHEA:24504]
  1,2-dihydroxy-5-(methylsulfanyl)pent-1-en-3-one + O2 = 3-(methylsulfanyl)propanoate + CO + formate + 2 H(+) [RHEA:14161]
  Cofactors: Fe(2+), Ni(2+)
  Location: Cytoplasm. Nucleus
  Evidence for the pathway: by sequence model

Pathway: L-methionine biosynthesis via salvage pathway (amino-acid biosynthesis) in Oryza sativa subsp. indica (Rice).
